Left side:
- (4E,8E)-10-(4-hydroxy-6-methoxy-7-methyl-3-oxo-1,3-dihydro-2-benzofuran-5-yl)-4,8-dimethyldeca-4,8-dienoate: CHEBI:167390; formula C22H27O6, charge -1; SMILES COc1c(C)c2c(c(O)c1C/C=C(\C)CC/C=C(\C)CCC(=O)[O-])C(=O)OC2
- ATP [ATP(4−)]: CHEBI:30616; formula C10H12N5O13P3, charge -4; SMILES Nc1ncnc2c1ncn2[C@@H]1O[C@H](COP(=O)([O-])OP(=O)([O-])OP(=O)([O-])[O-])[C@@H](O)[C@H]1O
- CoA [coenzyme A(4−)]: CHEBI:57287; formula C21H32N7O16P3S, charge -4; SMILES CC(C)(COP(=O)([O-])OP(=O)([O-])OC[C@H]1O[C@@H](n2cnc3c(N)ncnc32)[C@H](O)[C@@H]1OP(=O)([O-])[O-])[C@@H](O)C(=O)NCCC(=O)NCCS
Right side:
- (4E,8E)-10-(4-hydroxy-6-methoxy-7-methyl-3-oxo-1,3-dihydro-2-benzofuran-5-yl)-4,8-dimethyldeca-4,8-dienoyl-CoA [(4E,8E)-10-(4-hydroxy-6-methoxy-7-methyl-3-oxo-1,3-dihydro-2-benzofuran-5-yl)-4,8-dimethyldeca-4,8-dienoyl-CoA(4−)]: CHEBI:167446; formula C43H58N7O21P3S, charge -4; SMILES COc1c(C)c2c(c(O)c1C/C=C(\C)CC/C=C(\C)CCC(=O)SCCNC(=O)CCNC(=O)[C@H](O)C(C)(C)COP(=O)([O-])OP(=O)([O-])OC[C@H]1O[C@@H](n3cnc4c(N)ncnc43)[C@H](O)[C@@H]1OP(=O)([O-])[O-])C(=O)OC2
- AMP [adenosine 5'-monophosphate(2−)]: CHEBI:456215; formula C10H12N5O7P, charge -2; SMILES Nc1ncnc2c1ncn2[C@@H]1O[C@H](COP(=O)([O-])[O-])[C@@H](O)[C@H]1O
- diphosphate [diphosphate(3−)]: CHEBI:33019; formula HO7P2, charge -3; SMILES O=P([O-])([O-])OP(=O)([O-])O
Reaction SMILES (left to right): COC1=C(C)C2=C(C(=O)OC2)C(O)=C1C/C=C(\C)CC/C=C(\C)CCC(=O)[O-].NC1=NC=NC2=C1N=CN2[C@@H]1O[C@H](COP(=O)([O-])OP(=O)([O-])OP(=O)([O-])[O-])[C@@H](O)[C@H]1O.CC(C)(COP(=O)([O-])OP(=O)([O-])OC[C@H]1O[C@@H](N2C=NC3=C2N=CN=C3N)[C@H](O)[C@@H]1OP(=O)([O-])[O-])[C@@H](O)C(=O)NCCC(=O)NCCS>>COC1=C(C/C=C(\C)CC/C=C(\C)CCC(=O)SCCNC(=O)CCNC(=O)[C@H](O)C(C)(C)COP(=O)([O-])OP(=O)([O-])OC[C@H]2O[C@@H](N3C=NC4=C3N=CN=C4N)[C@H](O)[C@@H]2OP(=O)([O-])[O-])C(O)=C2C(=O)OCC2=C1C.NC1=NC=NC2=C1N=CN2[C@@H]1O[C@H](COP(=O)([O-])[O-])[C@@H](O)[C@H]1O.O=P([O-])([O-])OP(=O)([O-])O
Status: approved, chemically balanced.

Enzymes curated in Swiss-Prot (2 proteins, 2 organisms):
- Penicillium brevicompactum: Acyl-CoA ligase 891, peroxisomal (P9WEY3; physiological direction left-to-right; experimental; PMID:31209052)
- Penicillium roqueforti (strain FM164): PROQFM164_S04g000523, Acyl-CoA ligase 891, peroxisomal (W6R1D9; physiological direction left-to-right; by similarity)

Literature: PMID:31209052

These participants make up RHEA:66700: (4E,8E)-10-(4-hydroxy-6-methoxy-7-methyl-3-oxo-1,3-dihydro-2-benzofuran-5-yl)-4,8-dimethyldeca-4,8-dienoate + ATP + CoA = (4E,8E)-10-(4-hydroxy-6-methoxy-7-methyl-3-oxo-1,3-dihydro-2-benzofuran-5-yl)-4,8-dimethyldeca-4,8-dienoyl-CoA + AMP + diphosphate
Specific form of: a carboxylate + ATP + CoA = an acyl-CoA + AMP + diphosphate (RHEA:24336)
